# dTDP-4-oxo-2-deoxy-alpha-D-pentos-2-ene
KEGG compound C21352
Also called: dTDP-2-deoxy-4-keto-alpha-D-pentos-2-ene

[Properties]
Formula: C15H20N2O14P2
Exact mass: 514.0390
Mol weight: 514.27

[Reactions]
dTDP-4-oxo-alpha-D-xylose <=> dTDP-4-oxo-2-deoxy-alpha-D-pentos-2-ene + H2O (R11473, EC 4.2.1.-)
dTDP-4-oxo-2-deoxy-alpha-D-pentos-2-ene + NADPH + H+ <=> dTDP-4-oxo-2-deoxy-beta-L-xylose + NADP+ (R11474, EC 1.1.1.-)

[Pathways]
Polyketide sugar unit biosynthesis (map00523)
Biosynthesis of secondary metabolites (map01110)

[Cross-references]
PubChem: 328082920
